A KEGG ortholog group

Functional classification
KEGG Orthology (KO) > Brite Hierarchies > Protein families: genetic information processing > Transcription factors
Transcription factors > Eukaryotic type > Zinc finger > Cys2His2 SP/KLF family and related proteins

This ortholog is transcription factor Sp4.
KEGG ortholog K09194
Symbol: SP4

Genes in model organisms
Homo sapiens (human): SP4
Mus musculus (house mouse): Sp4
Rattus norvegicus (rat): Sp4
Danio rerio (zebrafish): sp4

References
Suske G et al. Mammalian SP/KLF transcription factors: bring in the family. Genomics 85:551-6 (2005) doi:10.1016/j.ygeno.2005.01.005
Bouwman P and Philipsen S. Regulation of the activity of Sp1-related transcription factors. Mol Cell Endocrinol 195:27-38 (2002) doi:10.1016/S0303-7207(02)00221-6
Safe S and Abdelrahim M. Sp transcription factor family and its role in cancer. Eur J Cancer 41:2438-48 (2005) doi:10.1016/j.ejca.2005.08.006
